Relations of Homo sapiens MST1L in Comparative Toxicogenomics Database, through Pathway Commons
Gene-to-gene relations here were derived automatically, often by joining two papers through a shared chemical. They need not mean that one gene acts on the other.

MST1L has its expression controlled by NOG [PMID 27188386].
MST1L is affected by 17beta-estradiol [PMID 31614463]; L-ascorbic acid [PMID 17639512]; Lactic Acid [PMID 30851411]; aflatoxin B1 [PMID 27153756]; all-trans-retinoic acid [PMID 23724009]; aristolochic acid A [PMID 33212167]; benzo[a]pyrene [PMID 27901495]; capecitabine [PMID 36183961]; cyclosporin A [PMID 27989131]; dorsomorphin [PMID 27188386]; entinostat [PMID 27188386]; methylmercury chloride [PMID 28001369]; nickel atom [PMID 24768652, 25583101]; paracetamol [PMID 29067470]; perfluorooctane-1-sulfonic acid [PMID 27153767]; quercetin [PMID 17639512]; trichostatin A [PMID 26272509, 27188386]; tris(2-butoxyethyl) phosphate [PMID 29024780]; valproic acid [PMID 29154799].